The 6 TMS Uncharacterized Archaeal/Bacterial Protein-18 (UABP18) Family (TC 9.B.407)

Transporter Classification Database family. Class 9: Incompletely Characterized Transport Systems; subclass 9.B: Putative transport proteins.

The 6 TMS Uncharacterized Archaeal/Bacterial Protein-18 (UABP18) Family

The proteins of this family have 6 TMSs in a 3 + 3 arrangement where the first 3 TMSs are spaced appart while the last 3 TMSs are spaced closely together. They are derived from bacteria and archaea.